Reaction: alpha-D-glucose + keto-D-fructose = Leucrose + H2O
Mass and charge balanced.
Compounds:
- alpha-D-glucose (MNXM1105027; chebi:17925), C6H12O6, charge 0, SMILES OC[C@H]1O[C@H](O)[C@H](O)[C@@H](O)[C@@H]1O
- keto-D-fructose (MNXM1363863; chebi:48095), C6H12O6, charge 0, SMILES O=C(CO)[C@@H](O)[C@H](O)[C@H](O)CO
- Leucrose (MNXM1133032; sabiorkM:31553), C12H22O11, charge 0, SMILES O=C(CO)[C@@H](O)[C@H](O)[C@@H](CO)O[C@H]1O[C@H](CO)[C@@H](O)[C@H](O)[C@H]1O
- H2O (WATER; mnx:WATER), H2O, charge 0, SMILES [H]O[H]

The same reaction in each source database:
- SABIO-RK: H2O + Leucrose = alpha-D-Glucose + D-Fructose

Names: alpha-glucosidase
EC numbers: 3.2.1.20 (alpha-glucosidase)
Source identifiers: SABIO-RK 15429
MetaNetX MNXR194872
